Curated chemical-gene interactions, Comparative Toxicogenomics Database
Organism: Homo sapiens

Interactions in context:
- the compound inhibits the reaction [SLC4A1 protein results in increased transport of Chlorides] (PMID 2511191)

Compound: 4,4'-dinitro-2,2'-stilbenedisulfonic acid (MeSH C022306)
